mRNA capping II
Source: HumanCyc, through Pathway Commons. Organism: Homo sapiens.
Genes (3): CMTR1, CMTR2, RNMT
Small molecules (3): S-adenosyl-L-homocysteine zwitterion; S-adenosyl-L-methionine zwitterion; magnesium(2+)
Pathway Commons derived these pairs by rule from the database's reactions. Any PMIDs belong to those reactions, and may not test the pair.

Binary relations derived from the pathway's reactions:
- magnesium(2+) affects CMTR1 [PMID 20713356].
- S-adenosyl-L-methionine zwitterion is consumed under control of CMTR1 [PMID 20713356]; CMTR2 [PMID 21310715]; RNMT [PMID 10347220].
- S-adenosyl-L-methionine zwitterion is used to produce S-adenosyl-L-homocysteine zwitterion [PMID 14705, 657528, 1508200, 1556110, 2585022, 2758725 and 350 more].
- CMTR1 controls production of S-adenosyl-L-homocysteine zwitterion [PMID 20713356].
- CMTR2 controls production of S-adenosyl-L-homocysteine zwitterion [PMID 21310715].
- RNMT controls production of S-adenosyl-L-homocysteine zwitterion [PMID 10347220].